EC 1.14.14.128: farnesoate epoxidase (BRENDA)
Reaction: (2E,6E)-farnesoate + [reduced NADPH-hemoprotein reductase] + O2 = juvenile-hormone-III carboxylate + [oxidized NADPH-hemoprotein reductase] + H2O
Class: Oxidoreductases > Acting on paired donors, with incorporation or reduction of molecular oxygen > With reduced flavin or flavoprotein as one donor, and incorporation of one atom of oxygen into the other donor
Synonyms: BGIBMGA011708, CYP15C1, EC 1.14.13.203
MetaCyc pathways: juvenile hormone III biosynthesis II

Protein in Bombyx mori: CYP15C1 (C0SPF7) [Daimon 2013, Daimon 2012]
Natural substrates and products in Bombyx mori: (2E,6E)-farnesoate + [reduced NADPH-hemoprotein reductase] + O2 -> juvenile-hormone-III carboxylate + [oxidized NADPH-hemoprotein reductase] + H2O (the enzyme, found in Lepidoptera (moths and butterflies), is specific for farnesoate. It is involved in the synthesis of juvenile hormone) [Daimon 2013, Daimon 2012]
Substrates and products in Bombyx mori: (2E,6E)-farnesoate + [reduced NADPH-hemoprotein reductase] + O2 -> juvenile-hormone-III carboxylate + [oxidized NADPH-hemoprotein reductase] + H2O (the enzyme exhibits at least 18fold higher activity for farnesoate than (2E,6E)-methyl farnesoate; product: juvenile-hormone-III carboxylate i.e. (2E,6E,10R,11S)-10,11-epoxy-3,7,11-trimethyldodeca-2,6-dienoate) [Daimon 2012]
Cofactors in Bombyx mori: cytochrome P-450 (a heme-thiolate protein) [Daimon 2012]
Function in Bombyx mori: metabolism (the enzyme is involved in the synthesis of juvenile hormone) [Daimon 2013, Daimon 2012]; malfunction (CYP15C1 is the gene responsible for the dimolting (mod) mutant that undergoes precocious metamorphosis with fewer larvallarval molt. A 68-bp deletion is identified in the mod allele that introduces a premature stop codon in the coding region of CYP15C1) [Daimon 2012]
Source tissue in Bombyx mori: corpus allatum (the enzyme specifically expressed in the corpus allatum, an endocrine organ that synthesizes and secretes juvenile hormones. CYP15C1 mRNA is constitutively expressed in corpus allatum from the first instar larval to adult stages, even when juvenile-hormone is not synthesized. No apparent differences in levels of CYP15C1 mRNA are observed between males and females during pupal and adult stages) [Daimon 2012]
Cloning in Bombyx mori: expression in Sf2 or Sf9 cells [Daimon 2012]
Names used in Bombyx mori: CYP15C1 [Daimon 2013, Daimon 2012]; BGIBMGA011708 [Daimon 2012]

References:
[Daimon 2013] Daimon, T.; Shinoda, T. Function, diversity, and application of insect juvenile hormone epoxidases (CYP15) (2013), Biotechnol. Appl. Biochem., 60, 82-91.
[Daimon 2012] Daimon, T.; Kozaki, T.; Niwa, R.; Kobayashi, I.; Furuta, K.; Namiki, T.; Uchino, K.; Banno, Y.; Katsuma, S.; Tamura, T.; Mita, K.; Sezutsu, H.; Nakayama, M.; Itoyama, K.; Shimada, T.; Shinoda, T. Precocious metamorphosis in the juvenile hormone-deficient mutant of the silkworm, Bombyx mori (2012), PLoS Genet., 8, e1002486.